Adrenocorticotropic hormone receptor (MC2R, UniProt Q01718)

Organism: Homo sapiens

Transport:
Corticotropin: Extracellular Space => Cytosol; transporter in Cell Membrane

Reactions it takes part in:
Adrenocorticotropic hormone receptor + Guanosine triphosphate => Adrenocorticotropic hormone receptor + Guanine nucleotide-binding protein alpha + Guanine nucleotide-binding protein gamma-beta + Guanosine diphosphate; catalysed by Guanine nucleotide-binding protein alpha-beta-gamma